Increase, Abnormal Neural Remodeling
Key event 2098, AOP-Wiki

Level of organisation: Tissue
Component: process neurogenesis (GO:0022008), action decreased
Component: process demyelination (MP:0000921), action increased
Component: process neuron death (GO:0070997), action increased
Upstream events: Deposition of Energy; Increase, Pro-Inflammatory Mediators; Altered Stress Response Signaling; Increase, DNA strand breaks
Downstream events: Impairment, Learning and memory
Taxa (evidence): dog (low), rat (moderate), mouse (moderate)
Life stages: Juvenile (low), Adult (moderate)
Sex: Male (moderate), Female (low), Unspecific (low)

Part of:
- Deposition of Energy Leading to Learning and Memory Impairment (AOP 483, as key event)

How it works:
(Adapted from KE: 618)
Abnormal neural remodeling is a normal process that allows for the encoding of new information and experiences, and it is essential in the functional and structural adaptation of the central nervous system (CNS) (Wang et al., 2010). Remodeling of neural cells can be adaptive but stressors and stimuli that lead to persistent inflammation can degenerate brain cell types like neurons, dendrites, glial cells, astrocytes and oligodendrocytes (Hladik & Tapio, 2016; Makale et al., 2017). Abnormal neural remodeling can encompass a broad range of processes (Marc et al., 2003). Key processes include changes in neurogenesis, synaptic plasticity, and myelination, which are all measurable. Neurogenesis involves the generation of new neurons from neural stem cells, primarily occurring in neurogenic niches such as the hippocampus (Hladik & Tapio, 2016). Synaptic plasticity refers to the ability of synapses to undergo structural and functional modifications in response to activity, facilitating learning and memory formation. This includes processes like long-term potentiation (LTP) and long-term depression (LTD), which enhances or weakens synaptic strength, respectively. Myelination, primarily mediated by oligodendrocytes in the CNS, involves the formation of myelin sheaths around axons, facilitating efficient signal transmission (Stadelmann et al., 2019).
Exposure to environmental toxins or substances during critical developmental periods can negatively influence the many processes involved in abnormal neural remodeling. Prenatal exposure to neurotoxic substances, for instance, may disrupt fetal neurogenesis. Prolonged stress, hormonal imbalances, and the natural aging process can also contribute to abnormal neural remodeling. Studies show that the dendrites of neurons are an important structure for maintaining synaptic plasticity. Changes in dendritic spine density and structure, including decreases in dendritic branch points, length, and area, are correlated with changes in excitatory synaptic transmission strength which can impair brain function (Jandial et al., 2018; Auffret et al., 2009). Dendritic protein synthesis is also required for many types of long-term synaptic plasticity (Sutton & Schuman 2006). Changes to the levels of protein synthesis can greatly affect neuronal communication. When dendritic complexity decreases, there can be a decline in neurogenesis and an increase in neurodegeneration. Neurogenesis is the creation of mature cells from neural stem cells (NSCs) which are involved in learning and memory, and decreased neurogenesis can impair the brain’s function (Hladik & Tapio, 2016). Together these events provoke changes in synaptic plasticity and propagations of action potentials, ultimately leading to the disruption of neuronal signaling (Cekanaviciute et al., 2018). Other types of changes related to abnormal neural remodeling include demyelination of neurons and white matter necrosis which have been associated with altered brain function such as decreased long-term memory formation (Makale et al., 2017; Tomé et al., 2015).

How it is measured or detected:
Method of Measurement References Description OECD-Approved Assay MRI Scan Jiang et al., 2014 Magnetic resonance imaging (MRI) is an imaging technique used to visualize organs and tissues in the body. MRI can be used to view demyelination. No Fluoro-Jade stain Schmued and Hopkins, 2000 Detects and labels degenerating neurons. No 3-(4,5-dimethylthiazol-2-yl)-2,5-diphenyl-2H-tetrazolium bromide (MTT) Assay – colorimetric assay used to assess cell metabolic activity based on the reduction of (3-(4,5-dimethylthiazol-2-yl)-2,5-diphenyltetrazolium bromide. Riss et al., 2004 Cell viability and proliferation assays can be used to measure increased levels of neurodegeneration or decreased levels of neurogenesis. Yes Bromodeoxyuridine (BrdU) labeling Vallieres et al., 2002 Staining method used to identify proliferating cells and measures neurogenesis. No SYNPLA Dore et al., 2020 Synaptic proximity ligation assay (SYNPLA) is a technique that detects learning-induced synaptic plasticity. No ELISA Falsig et al., 2003; Lund et al., 2006; Monnet-Tschudi et al., 2011 The enzyme-linked immunosorbent assay (ELISA) is a technique that detects and quantifies levels of macromolecules such as peptides, proteins, antibodies, and hormones. It can be used to detect specific molecules in neurons that represent loss in integrity such as PSD-95, synapsin 1 or drebrin. No Immunoassay/microscopy Falsig et al., 2003; Lund et al., 2006; Monnet-Tschudi et al., 2011 Various methods that use the specificity of antigen-antibody binding for detection and quantification of target molecules such as PSD-95, synpasin 1, Ki-67 and drebrin. No Western Blot Yang and Mahmood, 2012 Protein identification from a complex mixture after size separation, transfer to solid support and marking target protein. Specific markers include PSD-95, synpasin 1, Ki-67 and drebrin. No Golgi-Cox Method Zaqout and Kaindl, 2016 Visualizes neuronal morphology in vivo. No Whole-cell electrophysiology Hill and Stephens, 2021 Measures intracellular electrical properties by visualizing ionic currents. No Terminal deoxynucleotidyl transferase-mediated dUTP nick end-labeling (TUNEL) assay Kressel and Groscurth, 1994 Apoptosis is detected with the TUNEL method to assay the endonuclease cleavage products by enzymatically end-labeling the DNA strand breaks. Yes

Taxonomic applicability:
Taxonomic applicability: The ability to process complex spatiotemporal information through neuronal networking is a fundamental process underlying the behavior of all higher organisms. The most studied are the neuronal networks of vertebrates such as rodents (Cekanaviciute et al., 2018) and primates (Wang and Arnsten, 2015). https://pubmed.ncbi.nlm.nih.gov/26876924/Invertebrates hold neural circuitries in various degrees of complexity and there are studies describing how neurons are organized into functional networks to generate behaviour (Wong and Wong, 2004; Marder, 1994).
Life stage applicability: This key event is applicable to all life stages; most evidence is derived from studies in adults (Cekanaviciute et al., 2018; Hladik & Tapio, 2016).
Sex applicability: This key event is not sex specific (Hladik & Tapio, 2016).
Evidence for perturbation by a prototypic stressor: Current literature provides ample evidence of neural remodeling being induced by stressors including ionizing radiation (Allen et al., 2015; Cekanaviciute et al., 2018; J. R. Fike et al., 1984; John R. Fike et al., 1988; Hladik & Tapio, 2016; Kiffer et al., 2020; Mizumatsu et al., 2003; Okamoto et al., 2009; Vipan K. Parihar et al., 2016; Vipan K. Parihar; Rola et al., 2005; Tiller-Borcich et al., 1987).

References:
Allen, A. R. et al. (2015), “56Fe Irradiation Alters Spine Density and Dendritic Complexity in the Mouse Hippocampus”, Radiation Research, Vol. 184/6, BioOne, Washington, https://doi.org/10.1667/RR14103.1.
Alvarez, M. L. and S. C. Doné. (2014), “SYBR® Green and TaqMan® Quantitative PCR Arrays: Expression Profile of Genes Relevant to a Pathway or a Disease State” (pp. 321–359), Springer Nature, Berlin, https://doi.org/10.1007/978-1-4939-1062-5_27.
Auffret, A. et al. (2009), “Age-Dependent Impairment of Spine Morphology and Synaptic Plasticity in Hippocampal CA1 Neurons of a Presenilin 1 Transgenic Mouse Model of Alzheimer’s Disease”, Journal of Neuroscience, Vol. 29/32, Society for Neuroscience, Washington, https://doi.org/10.1523/JNEUROSCI.1856-09.2009.
Cekanaviciute, E., S. Rosi and S. V. Costes. (2018), “Central nervous system responses to simulated galactic cosmic rays”, International Journal of Molecular Sciences, Vol. 19/11, Multi-Disciplinary Digital Publishing Institute, Basel, https://doi.org/10.3390/ijms19113669.
Chakraborti, A. et al. (2012), “Cranial Irradiation Alters Dendritic Spine Density and Morphology in the Hippocampus”, (P.J. Tofilon,
Ed.) PloS ONE, Vol. 7/7, Public Library of Science, San Francisco, https://doi.org/10.1371/journal.pone.0040844.
Dore, K. et al. (2020), “SYNPLA, a method to identify synapses displaying plasticity after learning”, Proceedings of the National Academy of Sciences, Vol. 117/6, Proceedings of the National Academy of Sciences, https://doi.org/10.1073/pnas.1919911117.
Falsig, J., M. Latta and M. Leist. (2003), “Defined inflammatory states in astrocyte cultures: correlation with susceptibility towards CD95-driven apoptosis”, Journal of Neurochemistry, Vol. 88/1, John Wiley & Sons, Inc., Hoboken, https://doi.org/10.1111/j.1471- 4159.2004.02144.x.
Fike, J. R. et al. (1984), “Computed Tomography Analysis of the Canine Brain: Effects of Hemibrain X Irradiation”, Radiation Research, Vol. 99/2, Allen Press, Lawrence, https://doi.org/10.2307/3576373.
Fike, J. R. et al. (1988), “Radiation dose response of normal brain”, International Journal of Radiation Oncology, Biology, Physics, Vol. 14/1, Elsevier, Amsterdam, https://doi.org/10.1016/0360-3016(88)90052-1.
Harris, K. and J. Stevens. (1989), “Dendritic spines of CA 1 pyramidal cells in the rat hippocampus: serial electron microscopy with reference to their biophysical characteristics”, The Journal of Neuroscience, Vol. 9/8, Society for Neuroscience, Washington, https://doi.org/10.1523/JNEUROSCI.09-08-02982.1989.
Hill, C. L. and G. J. Stephens. (2021), “An Introduction to Patch Clamp Recording” (pp. 1–19), https://doi.org/10.1007/978-1-0716- 0818-0_1.
Hladik, D. and S. Tapio. (2016), “Effects of ionizing radiation on the mammalian brain”, Mutation Research/Reviews in Mutation Research, Vol. 770, Elsevier B. b., Amsterdam, https://doi.org/10.1016/j.mrrev.2016.08.003.
Kiffer, F. et al. (2020), “Late Effects of 1H + 16O on Short-Term and Object Memory, Hippocampal Dendritic Morphology and Mutagenesis”, Frontiers in Behavioral Neuroscience, Vol. 14, Frontiers Media S.A., https://doi.org/10.3389/fnbeh.2020.00096.
Kressel, M. and P. Groscurth (1994), “Distinction of apoptotic and necrotic cell death by in situ labelling of fragmented DNA”, Cell and tissue research, Vol. 278/3, Nature, https://doi.org/10.1007/BF00331373.
Kukurba, K. R. and S. B. Montgomery. (2015), “RNA Sequencing and Analysis”, Cold Spring Harbor Protocols, Vol. 2015/11, https://doi.org/10.1101/pdb.top084970.
Jandial, R. et al. (2018), “Space–brain: The negative effects of space exposure on the central nervous system”, Surgical Neurology International, Vol. 9/1, https://doi.org/10.4103/sni.sni_250_17.
Jiang, X. et al. (2014), “A GSK-3β Inhibitor Protects Against Radiation Necrosis in Mouse Brain”, International Journal of Radiation Oncology*Biology*Physics, Vol. 89/4, Elsevier, Amsterdam, https://doi.org/10.1016/j.ijrobp.2014.04.018.
Lodish, H., et al. (2000). Overview of Neuron Structure and Function. https ://www.ncbi.nlm.nih.gov/books/NBK21535/
Lund, S. et al. (2006), “The dynamics of the LPS triggered inflammatory response of murine microglia under different culture and in vivo conditions”, Journal of Neuroimmunology, Vol. 180/1–2, Elsevier, Amsterdam, https://doi.org/10.1016/j.jneuroim.2006.07.007.
Makale, M. T. et al. (2017), “Mechanisms of radiotherapy-associated cognitive disability in patients with brain tumours”, Nature reviews. Neurology, Vol. 13/1, 52–64. https://doi.org/10.1038/nrneurol.2016.185
Marc, R. E., Jones, B. W., Watt, C. B., & Strettoi, E. (2003). Neural remodeling in retinal degeneration. *Progress in Retinal and Eye Research, 22*(5), 607-655. https://doi.org/10.1016/S1350-9462(03)00039-9.
Marder, E. (1994), “Invertebrate Neurobiology: Polymorphic neural networks”, Current Biology, Vol. 4/8, Elsevier, Amsterdam, https://doi.org/10.1016/S0960-9822(00)00169-X.
Mizumatsu, S. et al. (2003), “Extreme sensitivity of adult neurogenesis to low doses of X-irradiation”, Cancer Research, Vol. 63/14.
Monnet‐Tschudi, F. et al. (2011), “Methods to Assess Neuroinflammation”, Current Protocols in Toxicology, Vol. 50/1, John Wiley & Sons, Inc., Hoboken, https://doi.org/10.1002/0471140856.tx1219s50.
Okamoto, M. et al. (2009), “Effect of radiation on the development of immature hippocampal neurons in vitro”, Radiation Research, Vol. 172/6, BioOne, Washington, https://doi.org/10.1667/RR1741.1.
Parihar, V. K. et al. (2016), “Cosmic radiation exposure and persistent cognitive dysfunction”, Scientific Reports, Vol. 6/June, Nature Publishing Group, Berlin, https://doi.org/10.1038/srep34774.
Parihar, V. K. et al. (2015), “What happens to your brain on the way to Mars”, Science Advances, Vol. ¼, American Association for the Advancement of Science, Washington, https://doi.org/10.1126/SCIADV.1400256.
Riss, T. L. et al. (2004), Cell Viability Assays, Assay Guidance Manual, http://www.ncbi.nlm.nih.gov/pubmed/23805433.
Rola, R. et al. (2005), “High-LET radiation induces inflammation and persistent changes in markers of hippocampal neurogenesis”, Radiation Research (Volume 164, pp. 556–560), BioOne, Washington, https://doi.org/10.1667/RR3412.1.
Schmued, L. C. and K. J. Hopkins. (2000), “Fluoro-Jade B: a high affinity fluorescent marker for the localization of neuronal degeneration”, Brain Research, Vol. 874/2, Elsevier, Amsterdam, https://doi.org/10.1016/S0006-8993(00)02513-0.
Stadelmann, C., Timmler, S., Barrantes-Freer, A., & Simons, M. (2019). Myelin in the Central Nervous System: Structure, Function, and Pathology. Physiological Reviews, 99(3), 1381-1431. https://doi.org/10.1152/physrev.00031.2018
Sutton, M. A. and E. M. Schuman. (2006), "Dendritic Protein Synthesis, Synaptic Plasticity, and Memory", Cell, Vol. 127/1, Elsevier, Amsterdam, https://doi.org/10.1016/j.cell.2006.09.014.
Tiller-Borcich, J. K. et al. (1987), "Pathology of Delayed Radiation Brain Damage: An Experimental Canine Model", Radiation